HOXA9: innate immunity interactions
Curated in InnateDB. Organism: Homo sapiens.

- HOXA9 interacts with CYBB (physical association; CYBB dna). chromatin immunoprecipitation assays, monocyte, histiocytic lymphoma cell, PMID 15681849
- HOXA9 interacts with KAT8 (physical association). chromatin immunoprecipitation assay, epithelial cell, cervical cancer cell line, PMID 21502975
- HOXA9 interacts with MEIS1 (physical association). coimmunoprecipitation, monocyte, histiocytic lymphoma cell, PMID 10082572; affinity chromatography technology, PMID 10082572
- HOXA9 interacts with MLL (physical association). chromatin immunoprecipitation assay, epithelial cell, embryonic kidney cell line, PMID 15960974; chromatin immunoprecipitation assay, epithelial cell, embryonic kidney cell line, PMID 22174154
- HOXA9 interacts with PBX2 (physical association). coimmunoprecipitation, monocyte, histiocytic lymphoma cell, PMID 10082572; affinity chromatography technology, PMID 10082572
- HOXA9 interacts with PRMT5 (physical association). coimmunoprecipitation, endothelial cell, umbilical vein endothelial cell line, PMID 22269951; affinity chromatography technology, PMID 22269951
- HOXA9 interacts with SELE (transcriptional regulation). electrophoretic mobility supershift assay, PMID 17452460
- HOXA9 physically interacts with PBX3 (physical interaction). pull down, PMID 10082572
- HOXA9 physically interacts with VCAM1 (physical interaction; VCAM1 dna). electrophoretic mobility supershift assay, PMID 22269951
- PBX1 physically interacts with HOXA9 (physical interaction). pull down, PMID 10082572; unspecified method, PMID 12520008
- PBX2 interacts with HOXA9 (physical association). pull down, PMID 10082572; unspecified method, PMID 12520008
- TRIP6 interacts with HOXA9 (physical association). pull down, T cell, embryonic kidney cell line, PMID 16189514; affinity chromatography technology, PMID 16189514